EC 7.1.1.5: menaquinol oxidase (H(+)-transporting)

Reaction catalysed:
- 2 a menaquinol + O2 + n H(+)(in) = 2 a menaquinone + 2 H2O(in) + n H(+)(out)
Other names: cytochrome aa3-600 oxidase; cytochrome bd oxidase
Comments:
- Cytochrome aa3-600, one of the principal respiratory oxidases from Bacillus subtilis, is a member of the heme-copper superfamily of oxygen reductases, and is a close homolog of the cytochrome bo3 ubiquinol oxidase from Escherichia coli, but uses menaquinol instead of ubiquinol as a substrate.
- The enzyme also pumps protons across the membrane bilayer, generating a proton motive force.
- Formerly EC 1.10.3.12.
Class: Translocases (EC 7.-.-.-) > Catalysing the translocation of hydrons (EC 7.1.-.-) > Hydron translocation or charge separation linked to oxidoreductase reactions (EC 7.1.1.-)
Rhea reactions: 2 a menaquinol + O2 + n H(+)(in) = 2 a menaquinone + 2 H2O(in) + n H(+)(out) (RHEA:30259)
